Data on one enzyme class from the literature (BRENDA)
Reaction: Diethyl (2R,3R)-2-methyl-3-hydroxysuccinate + NADP+ = Diethyl 2-methyl-3-oxosuccinate + NADPH + H+

Natural substrates and products:
- diethyl 2-methyl-3-oxosuccinate + NADPH <=> diethyl 2-methyl-3-hydroxysuccinate + NADP+ (asymmetric reduction in yeast, the reduction is strongly preferred over the weak oxidation activity); Torulaspora delbrueckii [Furuichi 1987]

Substrates and products:
- no aldehydes or several synthetic substrates are reduced, such as: acetaldehyde, formaldehyde, isobutanal, n-pentanal, n-hexanal, n-heptanal, 4-hydroxybenzaldehyde, 4-dimethylaminobenzaldehyde, benzaldehyde, furfural, 2-methyl-3-oxobutanoic acid benzyl ester, 2-chloro-3-oxobutanoic acid ethyl ester, 3-phenyl-2-oxobutanoic acid methyl ester, 2-methyl-3-oxobutanoic acid ethyl ester, 3-(2'-furyl)-2-methyl-3-oxopropionic acid methyl ester, none of the following alcohols or other substrates is oxidized: methanol, ethanol, n-propanol, isopropanol, n-butanol, isobutanol, n-pentanol, isopentanol, benzyl alcohol, glycerin, shikimic acid, 2-deoxy-D-glucose, glucose 6-phosphate, in the presence of NAD+ or NADP+; Torulaspora delbrueckii [Furuichi 1987]
- diethyl 2-methyl-3-oxosuccinate + NADPH <=> diethyl 2-methyl-3-hydroxysuccinate + NADP+ (the reduction is strongly preferred, the catalyzed reaction is an asymmetric reduction, best substrate; product: alpha-methyl-beta-hydroxy ester, the enzyme catalyzes an asymmetric reduction, the product is a mixture of the (2R,3R)-syn- and (2S,3R)-anti-beta-hydroxyester); Torulaspora delbrueckii [Furuichi 1987]
- dimethyl 2-methyl-3-oxosuccinate + NADPH -> dimethyl 2-methyl-3-hydroxysuccinate + NADP+ (poor substrate); Torulaspora delbrueckii [Furuichi 1987]

Metals and ions:
- Ag+ (strong inhibitor); Torulaspora delbrueckii [Furuichi 1987]
- Cu2+ (strong inhibitor); Torulaspora delbrueckii [Furuichi 1987]
- Fe3+ (strong inhibitor); Torulaspora delbrueckii [Furuichi 1987]
- K+ (strongly inhibitory at 1 M); Torulaspora delbrueckii [Furuichi 1987]
- Na+ (strongly inhibitory at 1 M); Torulaspora delbrueckii [Furuichi 1987]
- Zn2+ (slight inhibition); Torulaspora delbrueckii [Furuichi 1987]

Inhibitors (-):
- 1,10-phenanthroline (30% of activity at 10 mM); Torulaspora delbrueckii [Furuichi 1987]
- cysteine (complete inhibition at 10 mM); Torulaspora delbrueckii [Furuichi 1987]
- FMN (slight inhibition at 0.2 mM); Torulaspora delbrueckii [Furuichi 1987]
- high salt concentration (1M NaCl or KCl); Torulaspora delbrueckii [Furuichi 1987]
- KCN (complete inhibition at 10 mM); Torulaspora delbrueckii [Furuichi 1987]
- monoiodoacetate (complete inhibition at 10 mM); Torulaspora delbrueckii [Furuichi 1987]

KM:
- 1.25 mM for Diethyl 2-methyl-3-oxosuccinate; Torulaspora delbrueckii [Furuichi 1987]
- 111 mM for Diethyl 2-methyl-3-hydroxysuccinate; Torulaspora delbrueckii [Furuichi 1987]

Specific activity:
- 0.004 µmol/min/mg (crude extract); Torulaspora delbrueckii [Furuichi 1987]
- 0.649 µmol/min/mg (purified enzyme); Torulaspora delbrueckii [Furuichi 1987]

Subunits:
- monomer; Torulaspora delbrueckii [Furuichi 1987]

Molecular weight:
- 61000 Da (gel filtration); Torulaspora delbrueckii [Furuichi 1987]
- 63000 Da (SDS-PAGE); Torulaspora delbrueckii [Furuichi 1987]

pH optimum:
- 6 (sharp peak); Torulaspora delbrueckii [Furuichi 1987]

pH range:
- 4-8 (less than 10% of activity at both pH); Torulaspora delbrueckii [Furuichi 1987]

Temperature optimum:
- 50 °C; Torulaspora delbrueckii [Furuichi 1987]

Temperature range:
- 30-60 °C (more than 70% of maximal activity at both temperatures); Torulaspora delbrueckii [Furuichi 1987]

pH stability:
- 6-9 (stable for 30 min); Torulaspora delbrueckii [Furuichi 1987]

Thermal stability:
- 40 °C (very unstable at temperatures above 40°C for 10 min); Torulaspora delbrueckii [Furuichi 1987]
- 60 °C (complete loss of activity); Torulaspora delbrueckii [Furuichi 1987]

Enzyme: EC 1.1.1.229: diethyl 2-methyl-3-oxosuccinate reductase.
Class: Oxidoreductases > Acting on the CH-OH group of donors > With NAD+ or NADP+ as acceptor
Synonyms: diethyl-2-methyl-3-oxosuccinate reductase
Protein:
- Torulaspora delbrueckii [Furuichi 1987]

References:
[Furuichi 1987] Furuichi, A.; Akita, H.; Matsukura, H.; Oishi, T.; Horikoshi, K. Purification and properties of an asymmetric reduction of diethyl 2-methyl-3-oxosuccinate in Saccharomyces fermentati (1987), Agric. Biol. Chem., 51, 293-299.